EC 2.5.1.18: glutathione transferase (BRENDA) (part 17 of 27)

Protein in Nilaparvata lugens: gst1-1 (Q8N0B3) (strain Izumo) [Yamamoto 2015]
Substrates and products in Nilaparvata lugens: 1-chloro-2,4-dinitrobenzene + glutathione -> S-(2,4-dinitrophenyl)glutathione + HCl [Yamamoto 2015]; no activity with 4-hydroxynonenal, ethacrynic acid, 4-nitrobenzyl chloride, 1,2-epoxy-3-(4-nitrophenoxy)-propane, 4-nitrophenethyl bromide, and 4-nitrophenyl acetate [Yamamoto 2015]
KM in Nilaparvata lugens: 0.18 mM for glutathione (wild type enzyme, at pH 8.0 and 30°C) [Yamamoto 2015]; 0.19 mM for glutathione (mutant enzyme S67A, at pH 8.0 and 30°C) [Yamamoto 2015]; 0.26 mM for 1-chloro-2,4-dinitrobenzene (mutant enzyme S11A, at pH 8.0 and 30°C) [Yamamoto 2015]; 0.41 mM for glutathione (mutant enzyme F119A, at pH 8.0 and 30°C) [Yamamoto 2015]; 0.42 mM for 1-chloro-2,4-dinitrobenzene (mutant enzyme F119A, at pH 8.0 and 30°C) [Yamamoto 2015]; 0.46 mM for 1-chloro-2,4-dinitrobenzene (mutant enzyme V54A, at pH 8.0 and 30°C) [Yamamoto 2015]; 0.73 mM for glutathione (mutant enzyme H52A, at pH 8.0 and 30°C) [Yamamoto 2015]; 0.74 mM for glutathione (mutant enzyme S11A, at pH 8.0 and 30°C) [Yamamoto 2015]; 0.84 mM for 1-chloro-2,4-dinitrobenzene (wild type enzyme, at pH 8.0 and 30°C) [Yamamoto 2015]; 0.93 mM for 1-chloro-2,4-dinitrobenzene (mutant enzyme R68A, at pH 8.0 and 30°C) [Yamamoto 2015]; 1 mM for 1-chloro-2,4-dinitrobenzene (mutant enzyme H52A, at pH 8.0 and 30°C) [Yamamoto 2015]; 1 mM for 1-chloro-2,4-dinitrobenzene (mutant enzyme S67A, at pH 8.0 and 30°C) [Yamamoto 2015]; 1.2 mM for glutathione (mutant enzyme V54A, at pH 8.0 and 30°C) [Yamamoto 2015]; 1.7 mM for 1-chloro-2,4-dinitrobenzene (mutant enzyme E66A, at pH 8.0 and 30°C) [Yamamoto 2015]; 3.3 mM for glutathione (mutant enzyme R68A, at pH 8.0 and 30°C) [Yamamoto 2015]; 3.4 mM for glutathione (mutant enzyme E66A, at pH 8.0 and 30°C) [Yamamoto 2015]
kcat in Nilaparvata lugens: 0.16 s-1 for glutathione (mutant enzyme S11A, at pH 8.0 and 30°C) [Yamamoto 2015]; 0.27 s-1 for 1-chloro-2,4-dinitrobenzene (mutant enzyme S11A, at pH 8.0 and 30°C) [Yamamoto 2015]; 0.33 s-1 for 1-chloro-2,4-dinitrobenzene (mutant enzyme F119A, at pH 8.0 and 30°C) [Yamamoto 2015]; 0.52 s-1 for glutathione (mutant enzyme F119A, at pH 8.0 and 30°C) [Yamamoto 2015]; 0.58 s-1 for glutathione (mutant enzyme H52A, at pH 8.0 and 30°C) [Yamamoto 2015]; 0.78 s-1 for glutathione (mutant enzyme V54A, at pH 8.0 and 30°C) [Yamamoto 2015]; 0.85 s-1 for glutathione (mutant enzyme E66A, at pH 8.0 and 30°C) [Yamamoto 2015]; 1.07 s-1 for 1-chloro-2,4-dinitrobenzene (mutant enzyme V54A, at pH 8.0 and 30°C) [Yamamoto 2015]; 1.27 s-1 for 1-chloro-2,4-dinitrobenzene (mutant enzyme H52A, at pH 8.0 and 30°C) [Yamamoto 2015]; 1.62 s-1 for glutathione (wild type enzyme, at pH 8.0 and 30°C) [Yamamoto 2015]; 1.83 s-1 for glutathione (mutant enzyme S67A, at pH 8.0 and 30°C) [Yamamoto 2015]; 2.67 s-1 for 1-chloro-2,4-dinitrobenzene (wild type enzyme, at pH 8.0 and 30°C) [Yamamoto 2015]; 2.67 s-1 for 1-chloro-2,4-dinitrobenzene (mutant enzyme E66A, at pH 8.0 and 30°C) [Yamamoto 2015]; 2.67 s-1 for glutathione (mutant enzyme R68A, at pH 8.0 and 30°C) [Yamamoto 2015]; 3 s-1 for 1-chloro-2,4-dinitrobenzene (mutant enzyme S67A, at pH 8.0 and 30°C) [Yamamoto 2015]; 3.17 s-1 for 1-chloro-2,4-dinitrobenzene (mutant enzyme R68A, at pH 8.0 and 30°C) [Yamamoto 2015]
kcat/KM in Nilaparvata lugens: 0.0000217 mM-1 s-1 for glutathione (mutant enzyme S11A, at pH 8.0 and 30°C) [Yamamoto 2015]; 0.000025 mM-1 s-1 for glutathione (mutant enzyme E66A, at pH 8.0 and 30°C) [Yamamoto 2015]; 0.000065 mM-1 s-1 for glutathione (mutant enzyme V54A, at pH 8.0 and 30°C) [Yamamoto 2015]; 0.00008 mM-1 s-1 for 1-chloro-2,4-dinitrobenzene (mutant enzyme F119A, at pH 8.0 and 30°C) [Yamamoto 2015]; 0.00008 mM-1 s-1 for glutathione (mutant enzyme H52A, at pH 8.0 and 30°C) [Yamamoto 2015]; 0.0000817 mM-1 s-1 for glutathione (mutant enzyme R68A, at pH 8.0 and 30°C) [Yamamoto 2015]; 0.000103 mM-1 s-1 for 1-chloro-2,4-dinitrobenzene (mutant enzyme S11A, at pH 8.0 and 30°C) [Yamamoto 2015]; 0.000127 mM-1 s-1 for glutathione (mutant enzyme F119A, at pH 8.0 and 30°C) [Yamamoto 2015]; 0.000127 mM-1 s-1 for 1-chloro-2,4-dinitrobenzene (mutant enzyme H52A, at pH 8.0 and 30°C) [Yamamoto 2015]; 0.000153 mM-1 s-1 for 1-chloro-2,4-dinitrobenzene (mutant enzyme E66A, at pH 8.0 and 30°C) [Yamamoto 2015]; 0.0023 mM-1 s-1 for 1-chloro-2,4-dinitrobenzene (mutant enzyme V54A, at pH 8.0 and 30°C) [Yamamoto 2015]; 0.003 mM-1 s-1 for 1-chloro-2,4-dinitrobenzene (mutant enzyme S67A, at pH 8.0 and 30°C) [Yamamoto 2015]; 0.0032 mM-1 s-1 for 1-chloro-2,4-dinitrobenzene (wild type enzyme, at pH 8.0 and 30°C) [Yamamoto 2015]; 0.0033 mM-1 s-1 for 1-chloro-2,4-dinitrobenzene (mutant enzyme R68A, at pH 8.0 and 30°C) [Yamamoto 2015]; 0.009 mM-1 s-1 for glutathione (wild type enzyme, at pH 8.0 and 30°C) [Yamamoto 2015]; 0.0098 mM-1 s-1 for glutathione (mutant enzyme S67A, at pH 8.0 and 30°C) [Yamamoto 2015]
Variants in Nilaparvata lugens: E66A (the mutant shows reduced activity compared to the wild type enzyme) [Yamamoto 2015]; F119A (the mutant shows reduced activity compared to the wild type enzyme) [Yamamoto 2015]; H52A (the mutant shows reduced activity compared to the wild type enzyme) [Yamamoto 2015]; R68A (the mutant shows reduced activity compared to the wild type enzyme) [Yamamoto 2015]; S11A (the mutant shows reduced activity compared to the wild type enzyme) [Yamamoto 2015]; S67A (the mutant shows reduced activity compared to the wild type enzyme) [Yamamoto 2015]; V54A (the mutant shows reduced activity compared to the wild type enzyme) [Yamamoto 2015]
Subunits in Nilaparvata lugens: homodimer (x-ray crystallography) [Yamamoto 2015]
pH stability in Nilaparvata lugens: 6-12 (the enzyme retains more than 80% of its original activity when shifted from pH 6.0 to 12.0) [Yamamoto 2015]
Thermal stability in Nilaparvata lugens: 50 °C (the enzyme is stable at temperatures below 50°C) [Yamamoto 2015]
Crystal structure in Nilaparvata lugens: in complex with glutathione, sitting drop vapor diffusion method, using 0.1 M Tris-HCl (pH 8.0) containing 1 M LiCl and 30% (w/v) PEG-6000 [Yamamoto 2015]
Cloning in Nilaparvata lugens: expressed in Escherichia coli Rosetta (DE3) pLysS cells [Yamamoto 2015]
Purification in Nilaparvata lugens: DEAE-Sepharose column chromatography and Superdex 200 gel filtration [Yamamoto 2015]
Names used in Nilaparvata lugens: Delta-class glutathione transferase [Yamamoto 2015]; GSTD [Yamamoto 2015]

Protein in Triticum aestivum: studied in [Edwards 1996, Pascal 1999, Yang 2015]; cv. Palesio [Scarponi 2006]; GSTZ1 (O04437), GSTA1 (P30110), GSTA2 (P30111), GST (Q6U6G6), gstf6 (Q8GRI3), gstf1 (Q8GTB7), gstf5 (Q8GTB8), gstf4 (Q8GTB9), LOC542999 (Q8GTC0), gstf2 (Q8GTC1), Q8LGN5, Q8LGN6, Q8LL15, LOC542994 (Q8RW00), LOC542993 (Q8RW01), gstu1C (Q8RW02), gstu1B (Q8RW03), gstu1A (Q8RW04), LOC100037523 (Q9SP56) (GSTZ1 (O04437): GSTZ1; cv. MV Emese, drought-tolerant cv. Plainsman, and drought-sensitive cv. GKE; GSTA1 (P30110): GSTA1; cv. MV Emese, drought-tolerant cv. Plainsman, and drought-sensitive cv. GKE; GSTA2 (P30111): GSTA2; cv. MV Emese, drought-tolerant cv. Plainsman, and drought-sensitive cv. GKE; GST (Q6U6G6): cv. MV Emese, drought-tolerant cv. Plainsman, and drought-sensitive cv. GKE; gstf6 (Q8GRI3): GSTF6; cv. MV Emese, drought-tolerant cv. Plainsman, and drought-sensitive cv. GKE; gstf1 (Q8GTB7): GSTF1; cv. MV Emese, drought-tolerant cv. Plainsman, and drought-sensitive cv. GKE; gstf5 (Q8GTB8): GSTF5; cv. MV Emese, drought-tolerant cv. Plainsman, and drought-sensitive cv. GKE; gstf4 (Q8GTB9): GSTF4; cv. MV Emese, drought-tolerant cv. Plainsman, and drought-sensitive cv. GKE; LOC542999 (Q8GTC0): GSTF3; cv. MV Emese, drought-tolerant cv. Plainsman, and drought-sensitive cv. GKE; gstf2 (Q8GTC1): GSTF2; cv. MV Emese, drought-tolerant cv. Plainsman, and drought-sensitive cv. GKE; Q8LGN5: GST 19E50; cv. MV Emese, drought-tolerant cv. Plainsman, and drought-sensitive cv. GKE; Q8LGN6: GST Cla47; cv. MV Emese, drought-tolerant cv. Plainsman, and drought-sensitive cv. GKE; Q8LL15: GST 28e45; cv. MV Emese, drought-tolerant cv. Plainsman, and drought-sensitive cv. GKE; LOC542994 (Q8RW00): GSTU3; cv. MV Emese, drought-tolerant cv. Plainsman, and drought-sensitive cv. GKE; LOC542993 (Q8RW01): GSTU2; cv. MV Emese, drought-tolerant cv. Plainsman, and drought-sensitive cv. GKE; gstu1C (Q8RW02): GSTU1C; cv. MV Emese, drought-tolerant cv. Plainsman, and drought-sensitive cv. GKE; gstu1B (Q8RW03): GSTU1B; cv. MV Emese, drought-tolerant cv. Plainsman, and drought-sensitive cv. GKE; gstu1A (Q8RW04): GSTU1A; cv. MV Emese, drought-tolerant cv. Plainsman, and drought-sensitive cv. GKE; LOC100037523 (Q9SP56): GST1; cv. MV Emese, drought-tolerant cv. Plainsman, and drought-sensitive cv. GKE) [Galle 2009]
Substrates and products in Triticum aestivum: glutathione + 1-chloro-2,4-dinitrobenzene -> S-2,4-dinitrophenylglutathione + HCl [Edwards 1996, Pascal 1999]; glutathione + fluorodifen -> 4-nitrophenol + 2-nitro-4-trifluoromethylphenol-glutathione [Edwards 1996, Pascal 1999]; glutathione + 1-chloro-2,4-dinitrobenzene -> chloride + 2,4-dinitrophenyl-glutathione [Scarponi 2006]; glutathione + butachlor -> ? [Scarponi 2006]; glutathione + terbuthylazine -> ? [Scarponi 2006]; glutathione + 1-chloro-2,4-dinitrobenzene -> S-(2,4-dinitrophenyl)glutathione + HCl [Galle 2009]; 1-chloro-2,4-dinitrobenzene + glutathione -> S-(2,4-dinitrophenyl)glutathione + HCl [Yang 2015]
Activators (+) in Triticum aestivum: benoxacor (herbicide safener, activates the enzyme in shoots) [Scarponi 2006]; cloquintocet-mexyl (herbicide safener, activates the enzyme in shoots) [Scarponi 2006]; fenchlorazole-ethyl (herbicide safener, activates the enzyme in shoots) [Scarponi 2006]; fenclorim (herbicide safener, activates the enzyme in shoots) [Scarponi 2006]; fluxofenim (herbicide safener, activates the enzyme in shoots) [Scarponi 2006]; oxabetrinil (herbicide safener, activates the enzyme in shoots) [Scarponi 2006]; cantharidin (cantharidin significantly stimulates isoform GSTf3 activity) [Yang 2015]
Inhibitors (-) in Triticum aestivum: cantharidic acid [Yang 2015]; S-hexylglutathione [Yang 2015]
KM in Triticum aestivum: 0.022 mM for fluorodifen [Pascal 1999]; 0.228 mM for glutathione [Pascal 1999]; 0.424 mM for 1-chloro-2,4-dinitrobenzene [Pascal 1999]; 0.557 mM for 1-chloro-2,4-dinitrobenzene (pH 6.5, 35°C, in presence of cloquintocet-mexyl) [Scarponi 2006]; 0.572 mM for 1-chloro-2,4-dinitrobenzene (pH 6.5, 35°C, in presence of fluxofenim) [Scarponi 2006]; 0.577 mM for 1-chloro-2,4-dinitrobenzene (pH 6.5, 35°C, in presence of fenclorim) [Scarponi 2006]; 0.629 mM for 1-chloro-2,4-dinitrobenzene (pH 6.5, 35°C, in presence of fenchlorazole-ethyl) [Scarponi 2006]; 0.655 mM for 1-chloro-2,4-dinitrobenzene (pH 6.5, 35°C, in presence of benoxacor) [Scarponi 2006]; 0.749 mM for 1-chloro-2,4-dinitrobenzene (pH 6.5, 35°C) [Scarponi 2006]; 0.753 mM for 1-chloro-2,4-dinitrobenzene (pH 6.5, 35°C, in presence of oxabetrinil) [Scarponi 2006]; 0.2 mM for 1-chloro-2,4-dinitrobenzene (at pH 7.5 and 30°C) [Yang 2015]; 0.36 mM for glutathione (at pH 7.5 and 30°C) [Yang 2015]
kcat in Triticum aestivum: 10.9 s-1 for 1-chloro-2,4-dinitrobenzene (at pH 7.5 and 30°C) [Yang 2015]; 16.4 s-1 for glutathione (at pH 7.5 and 30°C) [Yang 2015]
kcat/KM in Triticum aestivum: 55 mM-1 s-1 for 1-chloro-2,4-dinitrobenzene (at pH 7.5 and 30°C) [Yang 2015]; 91 mM-1 s-1 for glutathione (at pH 7.5 and 30°C) [Yang 2015]
Specific activity in Triticum aestivum: 0.000411 µmol/min/mg (substrate butachlor) [Scarponi 2006]; enzyme activities in different cultivars under different water conditions, overview [Galle 2009]
Function in Triticum aestivum: physiological function (GSTU1B and GSTF6 genes may play important roles in monocarpic senescence of wheat) [Galle 2009]
Expression in Triticum aestivum: up-regulated (GSTU1B and GSTF6 sequences show high-expression levels that increase with time in well-watered plants and under drought stress in all cultivars, especially in the drought-tolerant Plainsman cultivar) [Galle 2009]; up-regulated (GSTU1B and GSTF6 sequences show high-expression levels that increased with time in well-watered plants and under drought stress in all cultivars, especially in the drought-tolerant Plainsman cultivar) [Galle 2009]
Source tissue in Triticum aestivum: root [Edwards 1996, Pascal 1999]; shoot [Pascal 1999, Scarponi 2006]; seedling [Scarponi 2006]; leaf (flag leaf) [Galle 2009]
Subunits in Triticum aestivum: dimer [Edwards 1996]; dimer (2 * 24500, SDS-PAGE) [Pascal 1999]; x * 24490, calculated from amino acid sequence [Yang 2015]
Molecular weight in Triticum aestivum: 24500 Da (2 * 24500, SDS-PAGE) [Pascal 1999]; 49500 Da (native PAGE) [Pascal 1999]; 24490 Da [Yang 2015]
pH optimum in Triticum aestivum: 6.5 (assay at) [Scarponi 2006]; 7-7.5 (at 30°C) [Yang 2015]
pH range in Triticum aestivum: 6-8 (more than 50% activity between pH 6.0 and 8.0) [Yang 2015]
Temperature optimum in Triticum aestivum: 35 °C (assay at) [Scarponi 2006]; 30 °C [Yang 2015]
Temperature range in Triticum aestivum: 20-40 °C (more than 50% activity between 20 and 40°C) [Yang 2015]
pI in Triticum aestivum: 5.3 (calculated from amino acid sequence) [Yang 2015]
Cloning in Triticum aestivum: GST genes, DNA and amino acid sequence analysis, phylogenetic tree, clustering of GST coding sequences, expression analysis, overview [Galle 2009]; expressed in Escherichia coli BL21(DE3) cells [Yang 2015]
Purification in Triticum aestivum: 48fold [Pascal 1999]; native enzyme partially from shoots by ammonium sulfate fractionation and desalting [Scarponi 2006]; Ni2+-NTA agarose column chromatography [Yang 2015]
Names used in Triticum aestivum: glutathione S-transferase [Scarponi 2006, Galle 2009, Yang 2015]; GST [Scarponi 2006, Galle 2009]; GSTF3 [Yang 2015]

Protein in Taenia crassiceps: studied in [Maldonado 2018]
Substrates and products in Taenia crassiceps: glutathione + 1,2-dichloro-4,5-dinitrobenzene -> ? [Maldonado 2018]; glutathione + 1,2-dichloro-4-nitrobenzene -> ? [Maldonado 2018]; glutathione + 1-chloro-2,4-dinitrobenzene -> chloride + 2,4-dinitrophenyl-glutathione [Maldonado 2018]; glutathione + trans-trans-2,4-decadienal -> ? [Maldonado 2018]; glutathione + trans-trans-2,4-hexadienal -> ? [Maldonado 2018]; glutathione + trans-trans-2,4-nonadienal -> ? [Maldonado 2018]; bromosulfophthalein, 1,2-epoxy-3-(4-nitrophenoxy) propane and ethacrynic acid do not act as substrates [Maldonado 2018]
Inhibitors (-) in Taenia crassiceps: bromosulfophthalein (non-competitive inhibition) [Maldonado 2018]; Cibacron blue (non-competitive inhibition) [Maldonado 2018]; haematin (non-competitive inhibition) [Maldonado 2018]; indomethacin (uncompetitive inhibition) [Maldonado 2018]; Rose bengal (non-competitive inhibition) [Maldonado 2018]
Ki in Taenia crassiceps: 0.000508 mM for haematin (isoform GST1, at pH 8.5 and 25°C) [Maldonado 2018]; 0.02 mM for indomethacin (isoform GST1, at pH 8.5 and 25°C) [Maldonado 2018]; 0.3 mM for Cibacron blue (isoform GST1, at pH 8.5 and 25°C) [Maldonado 2018]; 2.7 mM for Rose bengal (isoform GST1, at pH 8.5 and 25°C) [Maldonado 2018]; 13 mM for bromosulfophthalein (isoform GST1, at pH 8.5 and 25°C) [Maldonado 2018]
IC50 in Taenia crassiceps: 0.00053 mM for haematin (isoform GST1, at pH 8.5 and 25°C) [Maldonado 2018]; 0.0009 mM for Cibacron blue (isoform GST2, at pH 8.5 and 25°C) [Maldonado 2018]; 0.0014 mM for indomethacin (isoform GST2, at pH 8.5 and 25°C) [Maldonado 2018]; 0.008 mM for Rose bengal (isoform GST2, at pH 8.5 and 25°C) [Maldonado 2018]; 0.0107 mM for bromosulfophthalein (isoform GST2, at pH 8.5 and 25°C) [Maldonado 2018]; 0.034 mM for Rose bengal (isoform GST1, at pH 8.5 and 25°C) [Maldonado 2018]; 0.2 mM for indomethacin (isoform GST1, at pH 8.5 and 25°C) [Maldonado 2018]; 1.6 mM for bromosulfophthalein (isoform GST1, at pH 8.5 and 25°C) [Maldonado 2018]; 2 mM for Cibacron blue (isoform GST1, at pH 8.5 and 25°C) [Maldonado 2018]
KM in Taenia crassiceps: 0.3 mM for glutathione (isoform GST2, at pH 7.5 and 25°C) [Maldonado 2018]; 0.55 mM for glutathione (isoform GST1, at pH 8.5 and 25°C) [Maldonado 2018]; 0.86 mM for 1-chloro-2,4-dinitrobenzene (isoform GST1, at pH 8.5 and 25°C) [Maldonado 2018]; 1.03 mM for 1-chloro-2,4-dinitrobenzene (isoform GST2, at pH 7.5 and 25°C) [Maldonado 2018]
kcat in Taenia crassiceps: 1.99 s-1 for 1-chloro-2,4-dinitrobenzene (isoform GST2, at pH 7.5 and 25°C) [Maldonado 2018]; 2.96 s-1 for glutathione (isoform GST2, at pH 8.5 and 25°C) [Maldonado 2018]; 9.63 s-1 for glutathione (isoform GST1, at pH 8.5 and 25°C) [Maldonado 2018]; 62.5 s-1 for 1-chloro-2,4-dinitrobenzene (isoform GST1, at pH 8.5 and 25°C) [Maldonado 2018]
kcat/KM in Taenia crassiceps: 1.9 mM-1 s-1 for 1-chloro-2,4-dinitrobenzene (isoform GST2, at pH 7.5 and 25°C) [Maldonado 2018]; 9.8 mM-1 s-1 for glutathione (isoform GST2, at pH 8.5 and 25°C) [Maldonado 2018]; 17.5 mM-1 s-1 for glutathione (isoform GST1, at pH 8.5 and 25°C) [Maldonado 2018]; 72 mM-1 s-1 for 1-chloro-2,4-dinitrobenzene (isoform GST1, at pH 8.5 and 25°C) [Maldonado 2018]
Specific activity in Taenia crassiceps: 1.12 µmol/min/mg (isoform GST1, with trans-trans-2,4-nonadienal as substrate, at pH 8.5 and 25°C) [Maldonado 2018]; 1.27 µmol/min/mg (isoform GST2, with trans-trans-2,4-hexadienal as substrate, at pH 8.5 and 25°C) [Maldonado 2018]; 1.31 µmol/min/mg (isoform GST1, with trans-trans-2,4-hexadienal as substrate, at pH 8.5 and 25°C) [Maldonado 2018]; 1.4 µmol/min/mg (isoform GST2, with 1,2-dichloro-4,5-dinitrobenzene as substrate, at pH 8.5 and 25°C) [Maldonado 2018]; 1.49 µmol/min/mg (isoform GST2, with trans-trans-2,4-decadienal as substrate, at pH 8.5 and 25°C) [Maldonado 2018]; 1.51 µmol/min/mg (isoform GST2, with trans-trans-2,4-nonadienal as substrate, at pH 8.5 and 25°C) [Maldonado 2018]; 1.91 µmol/min/mg (isoform GST1, with trans-trans-2,4-decadienal as substrate, at pH 8.5 and 25°C) [Maldonado 2018]; 2 µmol/min/mg (isoform GST1, with 1,2-dichloro-4,5-dinitrobenzene as substrate, at pH 8.5 and 25°C) [Maldonado 2018]; 19.4 µmol/min/mg (isoform GST2, with 1-chloro-2,4-dinitrobenzene as substrate, at pH 8.5 and 25°C) [Maldonado 2018]; 26.9 µmol/min/mg (isoform GST1, with 1-chloro-2,4-dinitrobenzene as substrate, at pH 8.5 and 25°C) [Maldonado 2018]
Source tissue in Taenia crassiceps: cysticercus [Maldonado 2018]
Subunits in Taenia crassiceps: homodimer (2 * 26800, isoform GST2, SDS-PAGE) [Maldonado 2018]; homodimer (2 * 27500, isoform GST1, SDS-PAGE) [Maldonado 2018]
Molecular weight in Taenia crassiceps: 54000 Da (isoform GST1, gel filtration) [Maldonado 2018]
pH optimum in Taenia crassiceps: 7.5 (isoform GST2) [Maldonado 2018]; 8.5 (isoform GST1) [Maldonado 2018]
Temperature optimum in Taenia crassiceps: 35 °C (isoform GST1) [Maldonado 2018]; 40 °C (isoform GST2) [Maldonado 2018]
Temperature range in Taenia crassiceps: 20-55 °C (isoform GST1 shows more than 80% activity between 20 and 55°C) [Maldonado 2018]; 25-45 °C (isoform GST2 shows more than 50% activity between 25 and 45°C) [Maldonado 2018]
Thermal stability in Taenia crassiceps: 20-45 °C (the transferase activity of isoform GST2 is stable from 30 to 45°C but disappears quickly at higher temperatures. Additionally, the enzyme isoforms GST1 and GST2 are stable at 20°C and 37°C for 30 min) [Maldonado 2018]
Purification in Taenia crassiceps: glutathione-Sepharose column chromatography [Maldonado 2018]
Names used in Taenia crassiceps: GST1 (isoform) [Maldonado 2018]; GST2 (isoform) [Maldonado 2018]

Protein in Echinococcus granulosus: O16058 [Torres-Rivera 2008a]; studied in [Harispe 2010, Fleitas 2016]
Substrates and products in Echinococcus granulosus: glutathione + 1-chloro-2,4-dinitrobenzene -> S-(2,4-dinitrophenyl)glutathione + HCl [Harispe 2010]; glutathione + cumene hydroperoxide -> ? [Harispe 2010]; glutathione + ethacrynic acid -> ? [Harispe 2010]; glutathione + trans,trans-2,4-decadienal -> ? [Harispe 2010]; glutathione + trans-2-nonenal -> ? [Harispe 2010]; the recombinant cytosolic GST displays glutathione peroxidase activity towards cumene hydroperoxide, and conjugates reactive carbonyls, trans-2-nonenal and trans,trans-2,4-decadienal, indicating that it may intercept damaging products of lipid peroxidation [Harispe 2010]; 1-chloro-2,4-dinitrobenzene + glutathione -> S-(2,4-dinitrophenyl)glutathione + HCl [Fleitas 2016]
Inhibitors (-) in Echinococcus granulosus: albendazole [Harispe 2010]; alizarin [Harispe 2010]; bilirubin [Harispe 2010]; bithionol [Harispe 2010]; bromosulfophthalein [Harispe 2010]; cibacron [Harispe 2010]; Cibacron blue [Harispe 2010]; closantel [Harispe 2010]; ellagic acid [Harispe 2010]; febendazole [Harispe 2010]; Hexachlorophene [Harispe 2010]; mebendazole [Harispe 2010]; no inhibition of the cytosolic isozyme by chenodeoxycholic acid and 4-nitropyridine-N-oxide [Harispe 2010]; Rafoxanide [Harispe 2010]; triphenylthin chloride [Harispe 2010]
IC50 in Echinococcus granulosus: 0.00012 mM for Cibacron blue (pH 6.5, 25°C, recombinant cytosolic isozyme) [Harispe 2010]; 0.0023 mM for triphenylthin chloride (pH 6.5, 25°C, recombinant cytosolic isozyme) [Harispe 2010]; 0.0041 mM for Hexachlorophene (pH 6.5, 25°C, recombinant cytosolic isozyme) [Harispe 2010]; 0.0073 mM for ellagic acid (pH 6.5, 25°C, recombinant cytosolic isozyme) [Harispe 2010]; 0.039 mM for Rafoxanide (pH 6.5, 25°C, recombinant cytosolic isozyme) [Harispe 2010]; 0.05 mM for closantel (above, pH 6.5, 25°C, recombinant cytosolic isozyme) [Harispe 2010]; 0.05 mM for febendazole (above, pH 6.5, 25°C, recombinant cytosolic isozyme) [Harispe 2010]; 0.065 mM for alizarin (pH 6.5, 25°C, recombinant cytosolic isozyme) [Harispe 2010]; 0.126 mM for bithionol (pH 6.5, 25°C, recombinant cytosolic isozyme) [Harispe 2010]; 0.16 mM for albendazole (pH 6.5, 25°C, recombinant cytosolic isozyme) [Harispe 2010]; 0.165 mM for bilirubin (pH 6.5, 25°C, recombinant cytosolic isozyme) [Harispe 2010]; 0.188 mM for bromosulfophthalein (pH 6.5, 25°C, recombinant cytosolic isozyme) [Harispe 2010]; 0.5 mM for mebendazole (above, pH 6.5, 25°C, recombinant cytosolic isozyme) [Harispe 2010]
KM in Echinococcus granulosus: Michaelis-Menten steady-state kinetic studies, recombinant cytosolic isozyme, overview [Harispe 2010]
Specific activity in Echinococcus granulosus: 2.5 µmol/min/mg (purified recombinant cytosolic isozyme, substrate 1-chloro-2.4-dinitrobenzene) [Harispe 2010]
Function in Echinococcus granulosus: physiological function (glutathione transferases are a major detoxification system in helminths) [Harispe 2010]
Localisation in Echinococcus granulosus: cytosol (cytosolic isozyme) [Harispe 2010]
Subunits in Echinococcus granulosus: dimer [Torres-Rivera 2008a]; dimer (2 * 25600, recombinant cytosolic isozyme, SDS-PAGE) [Harispe 2010]; x * 25000, SDS-PAGE [Fleitas 2016]
Molecular weight in Echinococcus granulosus: 25600 Da (2 * 25600, recombinant cytosolic isozyme, SDS-PAGE) [Harispe 2010]; 50000 Da (recombinant cytosolic isozyme, gel filtration) [Harispe 2010]; 25000 Da (x * 25000, SDS-PAGE) [Fleitas 2016]
pH optimum in Echinococcus granulosus: 6.5 (assay at) [Harispe 2010]
pH range in Echinococcus granulosus: 5-8 [Harispe 2010]
Temperature optimum in Echinococcus granulosus: 25 °C (assay at) [Harispe 2010]
Temperature range in Echinococcus granulosus: 25-55 °C [Harispe 2010]
Cloning in Echinococcus granulosus: EgGST, expression of the cytosolic isozyme in Escherichia coli strain BL21(DE3) [Harispe 2010]; expressed in Escherichia coli BL21(DE3) cells [Fleitas 2016]
Purification in Echinococcus granulosus: recombinant cytosolic isozyme from Escherichia coli strain BL21(DE3) by glutathione affinity chromatography [Harispe 2010]; IMAC Sepharose 6 column chromatography [Fleitas 2016]
Names used in Echinococcus granulosus: glutathione S-transferase [Torres-Rivera 2008a, Fleitas 2016]; GST [Torres-Rivera 2008a, Harispe 2010]; glutathione transferase [Fleitas 2016]; GST1 [Fleitas 2016]; RX: glutathione R-transferase [Fleitas 2016]

Protein in Fasciola gigantica: from an indian isolate of buffalo liver origin [Jedeppa 2010]; gst-1 (Q9XYL9) [Kalita 2020]; studied in [Kalita 2017]
Substrates and products in Fasciola gigantica: glutathione + 1-chloro-2,4-dinitrobenzene -> chloride + S-(2,4-dinitrophenyl)-glutathione [Kalita 2020]; glutathione + 1-chloro-2,4-dinitrobenzene -> chloride + 2,4-dinitrophenyl-glutathione [Kalita 2017]; glutathione + 4-nitroquinoline-1-oxide -> ? [Kalita 2017]; glutathione + hexa-2,4-dienal -> ? [Kalita 2017]; glutathione + trans-2-nonenal -> ? [Kalita 2017]; glutathione + trans-4-phenyl-3-butene-2-one -> ? [Kalita 2017]; no activity against 1,2-dichloro-4-nitrobenzene and ethacrynic acid [Kalita 2017]
Inhibitors (-) in Fasciola gigantica: Cibacron blue [Kalita 2017]; not inhibited by bromosulfophthalein [Kalita 2017]
IC50 in Fasciola gigantica: 0.00135 mM for Cibacron blue (at pH 7.5 and 25°C) [Kalita 2017]
KM in Fasciola gigantica: 0.305 mM for 1-chloro-2,4-dinitrobenzene (mutant enzyme F136A, at pH 7.5, temperature not specified in the publication) [Kalita 2020]; 0.402 mM for 1-chloro-2,4-dinitrobenzene (wild type enzyme, at pH 7.5, temperature not specified in the publication) [Kalita 2020]; 0.00958 mM for trans-2-nonenal (at pH 7.5 and 30°C) [Kalita 2017]; 0.01424 mM for trans-4-phenyl-3-butene-2-one (at pH 7.5 and 30°C) [Kalita 2017]; 0.04835 mM for hexa-2,4-dienal (at pH 7.5 and 30°C) [Kalita 2017]; 0.04835 mM for 4-nitroquinoline-1-oxide (at pH 7.5 and 30°C) [Kalita 2017]; 0.2313 mM for 1-chloro-2,4-dinitrobenzene (at pH 7.5 and 30°C) [Kalita 2017]
kcat in Fasciola gigantica: 87.87 s-1 for 1-chloro-2,4-dinitrobenzene (wild type enzyme, at pH 7.5, temperature not specified in the publication) [Kalita 2020]; 100.25 s-1 for 1-chloro-2,4-dinitrobenzene (mutant enzyme F136A, at pH 7.5, temperature not specified in the publication) [Kalita 2020]; 3.47 s-1 for hexa-2,4-dienal (at pH 7.5 and 30°C) [Kalita 2017]; 3.9 s-1 for 4-nitroquinoline-1-oxide (at pH 7.5 and 30°C) [Kalita 2017]; 4.38 s-1 for trans-2-nonenal (at pH 7.5 and 30°C) [Kalita 2017]; 11.28 s-1 for trans-4-phenyl-3-butene-2-one (at pH 7.5 and 30°C) [Kalita 2017]; 58.77 s-1 for 1-chloro-2,4-dinitrobenzene (at pH 7.5 and 30°C) [Kalita 2017]
kcat/KM in Fasciola gigantica: 218.3 mM-1 s-1 for 1-chloro-2,4-dinitrobenzene (wild type enzyme, at pH 7.5, temperature not specified in the publication) [Kalita 2020]; 328.3 mM-1 s-1 for 1-chloro-2,4-dinitrobenzene (mutant enzyme F136A, at pH 7.5, temperature not specified in the publication) [Kalita 2020]; 39.7 mM-1 s-1 for hexa-2,4-dienal (at pH 7.5 and 30°C) [Kalita 2017]; 233 mM-1 s-1 for trans-4-phenyl-3-butene-2-one (at pH 7.5 and 30°C) [Kalita 2017]; 254 mM-1 s-1 for 1-chloro-2,4-dinitrobenzene (at pH 7.5 and 30°C) [Kalita 2017]; 274 mM-1 s-1 for 4-nitroquinoline-1-oxide (at pH 7.5 and 30°C) [Kalita 2017]; 457 mM-1 s-1 for trans-2-nonenal (at pH 7.5 and 30°C) [Kalita 2017]
Specific activity in Fasciola gigantica: 105.45 µmol/min/mg (wild type enzyme, at pH 7.5, temperature not specified in the publication) [Kalita 2020]; 120.3 µmol/min/mg (mutant enzyme F136A, at pH 7.5, temperature not specified in the publication) [Kalita 2020]; 4.04 µmol/min/mg (with hexa-2,4-dienal as substrate, at pH 7.5 and 30°C) [Kalita 2017]; 4.54 µmol/min/mg (with trans-4-phenyl-3-butene-2-one as substrate, at pH 7.5 and 30°C) [Kalita 2017]; 5.1 µmol/min/mg (with trans-2-nonenal as substrate, at pH 7.5 and 30°C) [Kalita 2017]; 13.14 µmol/min/mg (with 4-nitroquinoline-1-oxide as substrate, at pH 7.5 and 30°C) [Kalita 2017]; 68.54 µmol/min/mg (with 1-chloro-2,4-dinitrobenzene as substrate, at pH 7.5 and 30°C) [Kalita 2017]
Variants in Fasciola gigantica: F136A (the mutation drastically increases the protein activity to more than 1.5fold. Both binding affinity and catalytic efficiency of the mutant enzyme to the substrates 1-chloro-2,4-dinitrobenzene as well as glutathione are increased compared to the wild type enzyme) [Kalita 2020]
Subunits in Fasciola gigantica: x * 25000, recombinant enzyme, SDS-PAGE [Jedeppa 2010]; homodimer (2 * 25000, SDS-PAGE) [Kalita 2020, Kalita 2017]
Molecular weight in Fasciola gigantica: 25000 Da (x * 25000, recombinant enzyme, SDS-PAGE) [Jedeppa 2010]; 50000 Da (gel filtration) [Kalita 2020, Kalita 2017]
pH optimum in Fasciola gigantica: 7.5 [Kalita 2017]
pH range in Fasciola gigantica: 6-9 (the enzyme is highly active between pH 6.0 and 9.0. At pH values below 6.0 and above 9.0, the activity decreases substantially) [Kalita 2017]
Temperature optimum in Fasciola gigantica: 40 °C [Kalita 2017]
Temperature range in Fasciola gigantica: 20-70 °C (the enzyme activity is reduced to approximately 50% at 20°C, to 25% at 60°C and 20% at 70°C) [Kalita 2017]
Cloning in Fasciola gigantica: DNA and amino acid sequence determination and analysis, expression of the His-tagged enzyme in Escherichia coli strain DH5alpha [Jedeppa 2010]; expressed in Escherichia coli BL21(DE3) cells [Kalita 2020, Kalita 2017]
Purification in Fasciola gigantica: recombinant His-tagged enzyme from Escherichia coli strain DH5alpha by nickel affinity chromatography [Jedeppa 2010]; GSH-agarose bead chromatography and Superdex 200 gel filtration [Kalita 2020]; GST affinity column chromatography [Kalita 2017]
Names used in Fasciola gigantica: glutathione S-transferase [Jedeppa 2010]; GST [Jedeppa 2010]; GST1 [Kalita 2020, Kalita 2017]; mu-class glutathione S-transferase1 [Kalita 2020]; mu-class glutathione S-transferase [Kalita 2017]

References:
[Edwards 1996] Edwards, R. Characterization of glutathione transferases and glutathione peroxidases in pea (Pisum sativum) (1996), Physiol. Plant., 98, 594-604.
[Pascal 1999] Pascal, S.; Scalla, R. Purification and characterization of a safener-induced glutathione S-transferase from wheat (Triticum aestivum) (1999), Physiol. Plant., 106, 17-27.
[Scarponi 2006] Scarponi, L.; Quagliarini, E.; Del Buono, D. Induction of wheat and maize glutathione S-transferase by some herbicide safeners and their effect on enzyme activity against butachlor and terbuthylazine (2006), Pest Manag. Sci., 62, 927-932.
[Torres-Rivera 2008a] Torres-Rivera, A.; Landa, A. Glutathione transferases from parasites: a biochemical view (2008), Acta Trop., 105, 99-112.
[Harispe 2010] Harispe, L.; Garcia, G.; Arbildi, P.; Pascovich, L.; Chalar, C.; Zaha, A.; Fernandez, C.; Fernandez, V. Biochemical analysis of a recombinant glutathione transferase from the cestode Echinococcus granulosus (2010), Acta Trop., 114, 31-36.
[Jedeppa 2010] Jedeppa, A.; Raina, O.K.; Samanta, S.; Nagar, G.; Kumar, N.; Varghese, A.; Gupta, S.C.; Banerjee, P.S. Molecular cloning and characterization of a glutathione S-transferase in the tropical liver fluke, Fasciola gigantica (2010), J. Helminthol., 84, 55-60.
[Galle 2009] Galle, A.; Csiszar, J.; Secenji, M.; Guoth, A.; Cseuz, L.; Tari, I.; Gyoergyey, J.; Erdei, L. Glutathione transferase activity and expression patterns during grain filling in flag leaves of wheat genotypes differing in drought tolerance: response to water deficit (2009), J. Plant Physiol., 166, 1878-1891.
[Yamamoto 2015] Yamamoto, K.; Higashiura, A.; Hossain, M.T.; Yamada, N.; Shiotsuki, T.; Nakagawa, A. Structural characterization of the catalytic site of a Nilaparvata lugens delta-class glutathione transferase (2015), Arch. Biochem. Biophys., 566, 36-42.
[Fleitas 2016] Fleitas, A.L.; Randall, L.M.; Moeller, M.N.; Denicola, A. Purification of a recombinant glutathione transferase from the causative agent of hydatidosis, Echinococcus granulosus (2016), Biochem. Mol. Biol. Educ., 44, 28-37.
[Yang 2015] Yang, X.Q.; Zhang, Y.L. Characterization of glutathione S-transferases from Sus scrofa, Cydia pomonella and Triticum aestivum: their responses to cantharidin (2015), Enzyme Microb. Technol., 69, 1-9.
[Kalita 2020] Kalita, J.; Shukla, H.; Tripathi, T. Engineering glutathione S-transferase with a point mutation at conserved F136 residue increases the xenobiotic-metabolizing activity (2020), Int. J. Biol. Macromol., 163, 1117-1126 .
[Maldonado 2018] Maldonado, G.; Nava, G.; Plancarte, A. Two glutathione transferase isoforms isolated from juvenile cysts of Taenia crassiceps identification, purification and characterization (2018), J. Helminthol., 92, 687-695 .
[Kalita 2017] Kalita, J.; Shukla, R.; Shukla, H.; Gadhave, K.; Giri, R.; Tripathi, T. Comprehensive analysis of the catalytic and structural properties of a mu-class glutathione S-transferase from Fasciola gigantica (2017), Sci. Rep., 7, 17547 .